Organism: Homo sapiens
Source: CollecTRI2 (part 2 of 2)
Regulator class: transcription cofactor
Content: signed links from curated resources and from text mining of abstracts (ExTRI2); counts in brackets are statements of an increase or a decrease

Activated targets, continued:
- CD74: ExTRI2; PMID 31692299
- CRMP1: ExTRI2; PMID 38154212
- IL18: ExTRI2 (5 up, 1 down); PMID 37119608, 32958778
- CYP2C18: ExTRI2; PMID 32794202
- MCAM (melanoma cell adhesion molecule): ExTRI2; PMID 25728681, 27284374
- PCNA: ExTRI2 (9 up, 0 down); PMID 37762638, 23298489, 21805037, 23058008, 29422766, 26921249, 35697129, 35413538
- SLC35B2 (solute carrier family 35 member B2): ExTRI2; PMID 35798875
- SGK1 (serum/glucocorticoid regulated kinase 1): ExTRI2, SIGNOR (3 up, 0 down); PMID 35216681, 28634071
- E2F1: ExTRI2 (2 up, 0 down); PMID 29928579, 35411228
- ANGPT2: ExTRI2 (4 up, 1 down); PMID 29298775, 26169195, 25962877, 28857294, 36226237, 27498087
- ANGPTL4 (angiopoietin like 4): ExTRI2 (4 up, 0 down); PMID 34773076, 37987244
- ROR1 (ROR family WNT receptor 1): ExTRI2 (3 up, 0 down); PMID 31085100, 37096681
- MYCN: ExTRI2; PMID 36716535
- PDCD4: ExTRI2; PMID 33610591
- CCND1 (cyclin D1): ExTRI2 (36 up, 3 down); PMID 32982313, 36748373, 30690182, 22286761, 34025442, 36274941, 31990045, 29682330 and 45 more
- CCN3: ExTRI2; PMID 36998974
- SLC2A1: ExTRI2, SIGNOR (14 up, 0 down); PMID 30348863, 30690182, 28892790, 35133975, 36068393, 27793648, 30805937, 35615117 and 6 more
- CXCL1: ExTRI2; PMID 35296440
- LPL: ExTRI2; PMID 32733974
- AGK: ExTRI2 (3 up, 0 down); PMID 32827244
- CTNNA1: ExTRI2; PMID 36077170
- SNAI1: ExTRI2 (5 up, 1 down); PMID 24831012, 37429790, 31906986, 29017577, 31601778, 34260811, 28475017
- PFKM: ExTRI2; PMID 35626081
- AURKA: ExTRI2; PMID 29682330, 37152951
- CRY1 (cryptochrome circadian regulator 1): ExTRI2; PMID 37593458, 37378613
- LRP1: ExTRI2 (4 up, 0 down); PMID 29138479
- GLI2: ExTRI2 (3 up, 0 down); PMID 23942117, 28775168, 36115593, 34465912, 25738359
- WASF1: ExTRI2; PMID 30697796
- NRG1: ExTRI2 (2 up, 0 down); PMID 33903236, 25798835, 36476495
- UGT1A1: ExTRI2; PMID 33782543, 32794202
- FLT4: ExTRI2; PMID 36831193
- EGR2: ExTRI2 (3 up, 1 down); PMID 28124973, 27288457, 33980319
- MMP2: ExTRI2 (7 up, 1 down); PMID 23058008, 28475017, 32926756, 34142887, 34007939, 26921249, 38136638
- NANOG (Nanog homeobox): ExTRI2 (7 up, 2 down); PMID 33194046, 29383141, 35172140, 37903793, 37614365, 32209309, 30056064, 28964793 and 1 more
- PGAM1: ExTRI2; PMID 30587459
- DMP1: ExTRI2 (2 up, 0 down); PMID 28688217, 37150293
- NUPR1: ExTRI2 (2 up, 0 down); PMID 27089143, 33793788, 38104197
- JDP2: ExTRI2 (3 up, 0 down); PMID 35932276
- CCNE1: ExTRI2; PMID 31455378, 36274941, 27527859, 27605415, 33059240
- AREG: ExTRI2 (25 up, 2 down); PMID 35619099, 35262190, 29682330, 35449153, 36095121, 24860833, 19935651, 27409162 and 19 more
- AQP3: ExTRI2; PMID 36328098
- BAX: ExTRI2, NTNU Curated (14 up, 5 down); PMID 19137013, 21562856, 27807512, 15096513, 30574018, 34697383, 12535517, 24146755 and 5 more
- PML: ExTRI2; PMID 19111652
- DPP4: ExTRI2; PMID 29689192
- PKMYT1: ExTRI2 (2 up, 0 down); PMID 37787394
- SALL1 (spalt like transcription factor 1): ExTRI2; PMID 26321142
- GCG: ExTRI2; PMID 36461601, 33357784
- TP53AIP1: ExTRI2 (2 up, 0 down); PMID 15893728, 30574018
- ZMYND8 (zinc finger MYND-type containing 8): ExTRI2; PMID 33932349
- MSLN: ExTRI2; PMID 21288909, 31669305
- AQP4: ExTRI2 (3 up, 0 down); PMID 36328098
- EZR: ExTRI2 (2 up, 0 down); PMID 33686240
- TOP2A: ExTRI2, SIGNOR (3 up, 0 down); PMID 30224758, 36585863
- MCM6: ExTRI2 (2 up, 0 down); PMID 36185598
- LMNB1: ExTRI2; PMID 35768505, 34415667
- BCL2L1: ExTRI2 (9 up, 1 down); PMID 30690182, 30320399, 31807003, 36596852, 23245941, 31540262, 30143543, 23232767 and 2 more
- CCL2: ExTRI2 (13 up, 2 down); PMID 34330891, 28866620, 27295628, 37287755, 34459091, 25909848, 31610032, 34006931 and 3 more
- SPP1 (secreted phosphoprotein 1): ExTRI2 (9 up, 0 down); PMID 37918254, 33087321, 36946436, 30618072, 26070409, 36182943, 34354698
- FOXA2: ExTRI2 (2 up, 0 down); PMID 37315133
- ATF6: ExTRI2; PMID 33268949
- DKK1: ExTRI2 (2 up, 0 down); PMID 29682330, 31269911, 23791527
- DSG3: ExTRI2 (2 up, 1 down); PMID 33968042, 9225343, 35743822
- MMP1: ExTRI2 (3 up, 0 down); PMID 35414794, 35347898, 37895911
- EDN2: ExTRI2; PMID 29682330, 24913676
- OSM: ExTRI2; PMID 30582455
- RHOA: ExTRI2; PMID 26933062, 26694636
- ALDH1A3: ExTRI2 (2 up, 0 down); PMID 33472949
- ROR2: ExTRI2; PMID 36622276
- ZEB1: ExTRI2 (3 up, 0 down); PMID 29017577, 31927328, 34289746
- LOXL4: ExTRI2; PMID 32623954
- UCP1: ExTRI2; PMID 36175407
- VN1R17P: ExTRI2; PMID 37950281
- MAP2K3: ExTRI2; PMID 26824501
- FOXA3: ExTRI2; PMID 37556373
- KIF20A: ExTRI2; PMID 30936457
- JUN: ExTRI2 (2 up, 0 down); PMID 37143164, 33570213
- CCNA1: ExTRI2; PMID 27295628
- DLL1: ExTRI2 (2 up, 0 down); PMID 28923841, 31019299
- CENPK (centromere protein K): ExTRI2; PMID 30774374
- HDAC2: ExTRI2; PMID 32292495
- TAGLN: ExTRI2; PMID 34755530
- MYCT1: ExTRI2; PMID 36716535
- S100A8: ExTRI2 (2 up, 0 down); PMID 31208368
- TFEB: ExTRI2; PMID 35150237
- MIR301A: ExTRI2; PMID 26565914
- KIF14: ExTRI2; PMID 36585863
- HIF1A: ExTRI2 (8 up, 2 down); PMID 32451801, 32776826, 28857294, 31271843, 33218358, 35626081, 37587136
- RPE65: ExTRI2; PMID 32223016
- MIR182: ExTRI2; PMID 33980319

Repressed targets (189):
- G6PC1: ExTRI2; PMID 31693448
- KLF9: ExTRI2; PMID 34265306
- CDH6: ExTRI2 (2 up, 1 down); PMID 35356283, 24913676
- ARG1: ExTRI2 (1 up, 1 down); PMID 38031260, 33264286
- TP63 (tumor protein p63): ExTRI2; PMID 36824867
- BCL2L11: ExTRI2 (2 up, 4 down); PMID 21041411, 33116140, 30932177, 33193095
- ID3: ExTRI2; PMID 26025096
- THY1: ExTRI2; PMID 26420216
- HES1: ExTRI2 (1 up, 1 down); PMID 25955651, 30112068
- PTEN: ExTRI2 (1 up, 6 down); PMID 23143395, 27323827, 23196842, 33413409, 28831020, 29770434, 30868052
- IFNB1 (interferon beta 1): ExTRI2; PMID 33798471
- RELA: ExTRI2 (1 up, 2 down); PMID 37662374, 29770434, 31642068
- IDO1: ExTRI2; PMID 37917410
- OLIG2: ExTRI2; PMID 30009411
- BNIP3 (BCL2 interacting protein 3): ExTRI2; PMID 28869833, 29636771
- TLR4: ExTRI2; PMID 34206257
- KLF4: ExTRI2 (1 up, 1 down); PMID 32193376, 29511594
- TERT: ExTRI2 (1 up, 1 down); PMID 30447097, 31950551, 34651186
- INS: ExTRI2; PMID 37999835
- HGF: ExTRI2 (3 up, 1 down); PMID 33648801, 29934496
- ACADL: ExTRI2; PMID 37151879
- KLRG1: ExTRI2; PMID 22745171
- NCOA4: ExTRI2 (1 up, 3 down); PMID 34346124, 36182901, 35979359
- GDF15: ExTRI2 (1 up, 4 down); PMID 29499325, 31765611, 29018944
- FOXH1: ExTRI2; PMID 35063126
- SPDEF: ExTRI2 (1 up, 1 down); PMID 34260916, 36822170
- ID1: ExTRI2 (1 up, 1 down); PMID 30618072, 33283886, 34465912
- VSX2: ExTRI2; PMID 27616714
- SELE: ExTRI2; PMID 29794022
- GABBR1 (gamma-aminobutyric acid type B receptor subunit 1): ExTRI2 (0 up, 2 down); PMID 34131398
- PLIN2: ExTRI2 (1 up, 2 down); PMID 36608777, 37768341
- NLRC4: ExTRI2 (1 up, 3 down); PMID 17535448, 23284055, 30103648
- ESR1: ExTRI2 (4 up, 8 down); PMID 35654829, 35217640, 34096606, 34831091, 37197086, 34632051, 32967092
- SMAD7: ExTRI2 (2 up, 2 down); PMID 29695252, 24108406, 37382248
- LOXL2: ExTRI2 (1 up, 1 down); PMID 37328872
- YWHAZ (tyrosine 3-monooxygenase/tryptophan 5-monooxygenase activation protein zeta): ExTRI2 (0 up, 2 down); PMID 29069755
- SLC5A5: ExTRI2 (0 up, 2 down); PMID 36594102
- SOX4 (SRY-box transcription factor 4): ExTRI2; PMID 28257144, 27765911, 36347861
- ARRDC4: ExTRI2; PMID 36610120
- IRF1: ExTRI2; PMID 30396996
- NLRP3 (NLR family pyrin domain containing 3): ExTRI2 (0 up, 5 down); PMID 31063235, 34041450, 36167152, 37925428
- SERPINA7: ExTRI2; PMID 32794202
- NR1I3: ExTRI2; PMID 31533970
- CHST11: ExTRI2; PMID 37076815
- TIAM1: ExTRI2 (2 up, 1 down); PMID 35773411, 35844783
- ULK1: ExTRI2; PMID 33145365
- PPARGC1A: ExTRI2 (2 up, 3 down); PMID 27515249, 33193095, 29680477, 36362185, 28714135
- SAT1: ExTRI2; PMID 36374802
- VGLL3: ExTRI2; PMID 35217640
- NPHS1: ExTRI2; PMID 31801948
- DCTN6: ExTRI2 (0 up, 2 down); PMID 32409309, 24810989
- MIR1323: ExTRI2; PMID 28624413
- GFAP (glial fibrillary acidic protein): ExTRI2; PMID 31916327
- MST1: ExTRI2 (0 up, 2 down); PMID 36509132, 33148514, 25101858, 29571247
- MIR29A: ExTRI2 (3 up, 2 down); PMID 29138751, 29579397
- PRDM1: ExTRI2; PMID 22745171
- SLC1A2: ExTRI2 (3 up, 1 down); PMID 36617748
- CDKN1B: ExTRI2 (0 up, 2 down); PMID 29358670, 26029725
- MSX1: ExTRI2; PMID 29269485
- MIR124-3: ExTRI2 (0 up, 2 down); PMID 36210463
- HRK (harakiri, BCL2 interacting protein): ExTRI2 (0 up, 2 down); PMID 32900773
- CDKN2A: ExTRI2; PMID 34415667
- BTRC: ExTRI2 (0 up, 2 down); PMID 23532963, 30251417
- COL2A1: ExTRI2 (1 up, 1 down); PMID 35819082, 36282910
- ACAN: ExTRI2 (1 up, 1 down); PMID 30511395, 35819082
- ETV4 (ETS variant transcription factor 4): ExTRI2; PMID 26243870
- CASP3: ExTRI2 (1 up, 2 down); PMID 29964010, 27073322, 21562856, 33988471
- USP14: ExTRI2; PMID 37062801
- TJP1: ExTRI2 (1 up, 2 down); PMID 35664003, 37382248
- KLF11: ExTRI2; PMID 33571129
- CDH1: ExTRI2 (1 up, 18 down); PMID 35449153, 32355518, 28475017, 31068306, 33194046, 33692844, 27034169, 35422412 and 11 more
- CYP4F3: ExTRI2; PMID 36640555
- WT1: ExTRI2 (1 up, 1 down); PMID 27160901, 28637242, 31243273, 31801948
- MBP: ExTRI2; PMID 34999833
- CLDN5: ExTRI2 (1 up, 1 down); PMID 35664003
- HMOX1: ExTRI2; PMID 36374802
- NOS2 (nitric oxide synthase 2): ExTRI2; PMID 34647005
- S100A7: ExTRI2 (4 up, 9 down); PMID 27203549, 27907036, 28923839, 28177901
- IRF2BP2: ExTRI2; PMID 31538665
- TIA1: ExTRI2; PMID 28174264
- DLL4: ExTRI2 (1 up, 2 down); PMID 31335323, 34543658
- VGLL4: ExTRI2 (1 up, 1 down); PMID 30396996, 35285801
- SAV1: ExTRI2; PMID 35864957
- CDKN1A: ExTRI2 (3 up, 7 down); PMID 17438369, 33495462, 21112960, 32794202, 24810989, 24108406, 28804541, 33793788 and 3 more
- HAMP: ExTRI2 (0 up, 2 down); PMID 38034086
- COL10A1: ExTRI2; PMID 26923596
- DDIT4: ExTRI2 (0 up, 2 down); PMID 25843714, 36428516
- FOXA1: ExTRI2; PMID 25261601
- WNT3: ExTRI2 (0 up, 4 down); PMID 29269485
- TLR3: ExTRI2 (0 up, 2 down); PMID 35503798
- PCK1: ExTRI2; PMID 31693448
- GSDMD: ExTRI2; PMID 36863160
- CYCS (cytochrome c, somatic): ExTRI2; PMID 29964010
- INSM1: ExTRI2; PMID 34431104
- RXRA: ExTRI2; PMID 31297878
- CLOCK: ExTRI2 (0 up, 2 down); PMID 30382078, 37378613
- MFN1: ExTRI2; PMID 36276651
- PTPN13: ExTRI2; PMID 34265306
- BIRC7: ExTRI2; PMID 23029054
- DLG5: ExTRI2; PMID 28169360
- CDKN1C (cyclin dependent kinase inhibitor 1C): ExTRI2; PMID 30582452
- CASP9: ExTRI2; PMID 31378888
- CGB5: ExTRI2; PMID 32482863
- FCGR1CP: ExTRI2; PMID 27293994
- SLC22A3: ExTRI2 (0 up, 4 down); PMID 36254631
- USP31: ExTRI2 (0 up, 2 down); PMID 29490948
- HOXB4 (homeobox B4): ExTRI2 (1 up, 1 down); PMID 28726548
- TBK1: ExTRI2; PMID 34453890
- CYP11A1: ExTRI2; PMID 36309205
- PLK4: ExTRI2; PMID 32243714
- COL17A1 (collagen type XVII alpha 1 chain): ExTRI2; PMID 35798028
- S100B: ExTRI2 (0 up, 5 down); PMID 37925548
- COL11A2: ExTRI2 (0 up, 3 down); PMID 23232767, 28824329
- TMEM52B: ExTRI2; PMID 35860553
- PPARG (peroxisome proliferator activated receptor gamma): ExTRI2 (0 up, 3 down); PMID 31297878, 25464512, 23791527
- ESR2: ExTRI2; PMID 32544876
- PROX1: ExTRI2 (3 up, 6 down); PMID 30582452, 33060128, 36705056
- METTL3: ExTRI2 (0 up, 2 down); PMID 37983852, 35273176
- YPEL3: ExTRI2 (0 up, 2 down); PMID 37779582
- CDK1: ExTRI2 (2 up, 1 down); PMID 26691213
- MYOCD: ExTRI2 (2 up, 6 down); PMID 27571517, 37927241, 28943241, 22411986
- HNF4A: ExTRI2 (0 up, 5 down); PMID 31533970, 27809333, 27358050, 35550144, 30361504, 31601778, 25772357, 34546377
- TUG1 (taurine up-regulated 1): ExTRI2; PMID 35358011
- PLK2 (polo like kinase 2): ExTRI2; PMID 29066438
- ARHGAP42: ExTRI2; PMID 32523092
- PDPN: ExTRI2 (1 up, 1 down); PMID 34852269, 36701989
- WBP2: ExTRI2; PMID 27578003
- TGFBR2: ExTRI2 (4 up, 2 down); PMID 28472799, 33296708, 31633304
- TXNIP: ExTRI2 (0 up, 3 down); PMID 34968780
- CYP1A1: ExTRI2; PMID 34403729
- FOXP1: ExTRI2; PMID 26333362
- CYP19A1: ExTRI2 (1 up, 2 down); PMID 24389730, 36309205, 31199671
- RAB3A: ExTRI2; PMID 27418196
- ROCK1: ExTRI2; PMID 29796942
- SOCS6 (suppressor of cytokine signaling 6): ExTRI2; PMID 33148514
- HSD3B2: ExTRI2; PMID 36309205
- GPX2: ExTRI2 (0 up, 2 down); PMID 28916653, 34599000
- NR1I2: ExTRI2; PMID 31533970
- NEUROG3: ExTRI2; PMID 34079799
- BMPR2: ExTRI2; PMID 33283886
- PDCD1: ExTRI2; PMID 37121958
- MIR375: ExTRI2 (0 up, 2 down); PMID 28262546, 21391223
- UBTD1 (ubiquitin domain containing 1): ExTRI2; PMID 32483419
- STK3: ExTRI2; PMID 30167083, 35452623
- NODAL: ExTRI2 (0 up, 2 down); PMID 35063126, 36774716
- DUSP1: ExTRI2 (0 up, 3 down); PMID 37215986
- HNF1A: ExTRI2 (0 up, 2 down); PMID 35550144, 30282027
- ALB: ExTRI2; PMID 36473310
- RASSF1: ExTRI2 (1 up, 1 down); PMID 33292299, 29382819, 26549256
- USP22: ExTRI2; PMID 36700466
- CYP3A4: ExTRI2; PMID 31709009, 33782543
- DNM1L: ExTRI2 (2 up, 2 down); PMID 37817437, 36276651, 29898377
- PTPRB (protein tyrosine phosphatase receptor type B): ExTRI2; PMID 33565367
- TGM2: ExTRI2; PMID 23258147, 28811328, 28811329, 29764862
- FLI1: ExTRI2 (0 up, 3 down); PMID 34666000
- SPINK5: ExTRI2; PMID 32564679
- WNT4: ExTRI2; PMID 28637242
- ETV5: ExTRI2; PMID 26243870
- PGR: ExTRI2 (2 up, 3 down); PMID 35619099, 24559095, 37071897, 16772533
- MBD3: ExTRI2; PMID 32422133
- MAP1LC3A: ExTRI2 (0 up, 3 down); PMID 36093484, 35173685, 31014943, 28804541
- ID2 (inhibitor of DNA binding 2): ExTRI2; PMID 26025096
- CRLF1: ExTRI2; PMID 26243870
- MIR582: ExTRI2; PMID 33670427
- BARX1: ExTRI2; PMID 30443989
- GPRC5A: ExTRI2; PMID 33654219
- HMGCR: ExTRI2 (1 up, 1 down); PMID 31627466, 30821074
- PENK: ExTRI2 (1 up, 1 down); PMID 24147051
- PTPN14: ExTRI2; PMID 29165358, 27240404, 33148514
- HMGB1: ExTRI2 (2 up, 1 down); PMID 33726796, 29715512
- ST8SIA1: ExTRI2 (0 up, 2 down); PMID 37554309
- XBP1: ExTRI2 (0 up, 2 down); PMID 31063235, 34546377
- LATS2: ExTRI2 (5 up, 7 down); PMID 26109050, 27006470, 35761037, 37172577, 22068052, 30755404, 27634386, 23230145 and 5 more
- TNFAIP6: ExTRI2; PMID 37917410
- PPARA: ExTRI2; PMID 29923116
- CFLAR: ExTRI2; PMID 37830584
- TNFSF10: ExTRI2 (0 up, 3 down); PMID 25843714, 31536130
- SFXN1: ExTRI2 (0 up, 3 down); PMID 36182901, 35979359
- EZH2: ExTRI2 (0 up, 2 down); PMID 35985452
- TNFRSF10B: ExTRI2 (3 up, 1 down); PMID 26843620
- MMRN1: ExTRI2; PMID 36991428
- MAPK8: ExTRI2 (1 up, 1 down); PMID 30875659, 33094479, 37759984, 28869833
- LATS1: ExTRI2 (6 up, 7 down); PMID 37876440, 25625370, 29165358, 37949382, 30092342, 30814111, 35944750, 25101858 and 8 more
- PTGDR2: ExTRI2 (0 up, 2 down); PMID 32851567
- CASP1: ExTRI2; PMID 31063235
- DNMT1: ExTRI2 (1 up, 1 down); PMID 35550144, 29358670
- GDF5: ExTRI2; PMID 31932746
- PSAT1: ExTRI2 (1 up, 1 down); PMID 29661856, 35231654
- CGB7: ExTRI2; PMID 32482863

Targets with no sign in the literature, given a positive sign by the database's default rules (133):
- CKAP2L (cytoskeleton associated protein 2L): ExTRI2; PMID 38104197
- YTHDF3 (YTH N6-methyladenosine RNA binding protein F3): ExTRI2; PMID 31619268
- OGT (O-linked N-acetylglucosamine (GlcNAc) transferase): ExTRI2; PMID 29100056
- SHC1 (SHC adaptor protein 1): ExTRI2; PMID 29540796
- QKI (QKI, KH domain containing RNA binding): ExTRI2; PMID 33237585
- INHBA (inhibin subunit beta A): ExTRI2; PMID 21381034
- HSPA4 (heat shock protein family A (Hsp70) member 4): ExTRI2; PMID 33860124
- IFI27 (interferon alpha inducible protein 27): ExTRI2; PMID 28804541
- BMAL1 (basic helix-loop-helix ARNT like 1): ExTRI2; PMID 37378613
- PLCB1 (phospholipase C beta 1): ExTRI2; PMID 37500770
- ANLN (anillin, actin binding protein): ExTRI2; PMID 29682330, 23708000
- WWTR1 (WW domain containing transcription regulator 1): ExTRI2; PMID 9225343, 35743822, 27588129
- CD14 (CD14 molecule): ExTRI2; PMID 36921037
- DHRS3 (dehydrogenase/reductase 3): ExTRI2; PMID 29689192
- MYL9 (myosin light chain 9): ExTRI2; PMID 34974798, 23708000
- KLK3 (kallikrein related peptidase 3): ExTRI2; PMID 30859486
- DVL3 (dishevelled segment polarity protein 3): ExTRI2; PMID 31421821
- SRC (SRC proto-oncogene, non-receptor tyrosine kinase): ExTRI2; PMID 34862372, 32066485, 32485177
- MAP1LC3B (microtubule associated protein 1 light chain 3 beta): ExTRI2; PMID 27073322
- MFN2 (mitofusin 2): ExTRI2; PMID 29436693
- BUB1 (BUB1 mitotic checkpoint serine/threonine kinase): ExTRI2; PMID 29682330
- UGP2 (UDP-glucose pyrophosphorylase 2): ExTRI2; PMID 34330832
- SERP1 (stress associated endoplasmic reticulum protein 1): ExTRI2; PMID 29682330
- MIR1295A (microRNA 1295a): ExTRI2; PMID 33293831
- ATG12 (autophagy related 12): ExTRI2; PMID 28804541
- DAB2 (DAB adaptor protein 2): ExTRI2; PMID 32651166
- METTL14 (methyltransferase 14, N6-adenosine-methyltransferase non-catalytic subunit): ExTRI2; PMID 35041860
- MECOM (MDS1 and EVI1 complex locus): ExTRI2; PMID 35602956
- MIR590 (microRNA 590): ExTRI2; PMID 35031966
- MLST8 (MTOR associated protein MLST8): ExTRI2; PMID 38159063
- IGF1R (insulin like growth factor 1 receptor): ExTRI2; PMID 27765911
- CDK9 (cyclin dependent kinase 9): ExTRI2; PMID 32124532
- HCAR1 (hydroxycarboxylic acid receptor 1): ExTRI2; PMID 37500811
- FOSL2 (FOS like 2, AP-1 transcription factor subunit): ExTRI2; PMID 36585863
- CBX2 (chromobox 2): ExTRI2; PMID 33313949
- AGER (advanced glycosylation end-product specific receptor): ExTRI2; PMID 34466790
- NOTCH2 (notch receptor 2): ExTRI2; PMID 29682330, 28581486
- STAR (steroidogenic acute regulatory protein): ExTRI2; PMID 35271888
- PTK2B (protein tyrosine kinase 2 beta): ExTRI2; PMID 30320399, 38012141
- ATG16L1 (autophagy related 16 like 1): ExTRI2; PMID 28804541
- DIAPH3 (diaphanous related formin 3): ExTRI2; PMID 23708000
- PRDM4 (PR/SET domain 4): ExTRI2; PMID 29669796
- CBR1 (carbonyl reductase 1): ExTRI2; PMID 37500770
- ELN (elastin): ExTRI2; PMID 31669305
- WTAP (WT1 associated protein): ExTRI2; PMID 35041860
- MIGA2 (mitoguardin 2): ExTRI2; PMID 38012141
- NEXN (nexilin F-actin binding protein): ExTRI2; PMID 30158653
- NR4A1 (nuclear receptor subfamily 4 group A member 1): ExTRI2; PMID 33086070
- TRAF6 (TNF receptor associated factor 6): ExTRI2; PMID 29794022
- FLNA (filamin A): ExTRI2; PMID 35475568
- CCDC80 (coiled-coil domain containing 80): ExTRI2; PMID 30531839
- YBX1 (Y-box binding protein 1): ExTRI2; PMID 8263155
- CLEC4D (C-type lectin domain family 4 member D): ExTRI2; PMID 29037225
- PRKAA1 (protein kinase AMP-activated catalytic subunit alpha 1): ExTRI2; PMID 35212453
- NFIB (nuclear factor I B): ExTRI2; PMID 34466790
- FAT4 (FAT atypical cadherin 4): ExTRI2; PMID 31747096
- IQGAP3 (IQ motif containing GTPase activating protein 3): ExTRI2; PMID 34183451
- LCN2 (lipocalin 2): ExTRI2; PMID 29920228
- F3 (coagulation factor III, tissue factor): ExTRI2; PMID 26791271
- MIR3675 (microRNA 3675): ExTRI2; PMID 30336780
- NEGR1 (neuronal growth regulator 1): ExTRI2; PMID 24648515
- CC2D1B (coiled-coil and C2 domain containing 1B): ExTRI2; PMID 31379499, 31680860
- ITGAV (integrin subunit alpha V): ExTRI2; PMID 31904487
- RYR2 (ryanodine receptor 2): ExTRI2; PMID 36317529
- CCN5 (cellular communication network factor 5): ExTRI2; PMID 30531839
- ARPC5 (actin related protein 2/3 complex subunit 5): ExTRI2; PMID 34468072
- LIFR (LIF receptor subunit alpha): ExTRI2; PMID 23001183
- NOLC1 (nucleolar and coiled-body phosphoprotein 1): ExTRI2; PMID 24892549
- PURB (purine rich element binding protein B): ExTRI2; PMID 31379499, 31680860
- PBK (PDZ binding kinase): ExTRI2; PMID 25745361
- ZWILCH (zwilch kinetochore protein): ExTRI2; PMID 29682330
- S1PR1 (sphingosine-1-phosphate receptor 1): ExTRI2; PMID 37828220
- ANXA2 (annexin A2): ExTRI2; PMID 33723431
- OTUD7B (OTU deubiquitinase 7B): ExTRI2; PMID 37429790
- RASGRF1 (Ras protein specific guanine nucleotide releasing factor 1): ExTRI2; PMID 35773411
- TGFB3 (transforming growth factor beta 3): ExTRI2; PMID 36317529
- ALOXE3 (arachidonate epidermal lipoxygenase 3): ExTRI2; PMID 34977009
- MAP2K1 (mitogen-activated protein kinase kinase 1): ExTRI2; PMID 29923116
- ATXN1 (ataxin 1): ExTRI2; PMID 32444673
- ACTR2 (actin related protein 2): ExTRI2; PMID 35768505
- IGFBP2 (insulin like growth factor binding protein 2): ExTRI2; PMID 29682330
- NKX2-1 (NK2 homeobox 1): ExTRI2; PMID 34466790
- HOXC13 (homeobox C13): ExTRI2; PMID 25691658, 26484260
- NFKBIA (NFKB inhibitor alpha): ExTRI2; PMID 34113355
- SRSF1 (serine and arginine rich splicing factor 1): ExTRI2; PMID 34170441
- CAV1 (caveolin 1): ExTRI2; PMID 30595521
- SH3PXD2A (SH3 and PX domains 2A): ExTRI2; PMID 37185904
- TJP2 (tight junction protein 2): ExTRI2; PMID 20868367
- TRIM59 (tripartite motif containing 59): ExTRI2; PMID 37978515
- USP2 (ubiquitin specific peptidase 2): ExTRI2; PMID 33042447
- FOLR1 (folate receptor alpha): ExTRI2; PMID 37269960
- MYF5 (myogenic factor 5): ExTRI2; PMID 28589555
- CPT1A (carnitine palmitoyltransferase 1A): ExTRI2; PMID 37903800
- FJX1 (four-jointed box kinase 1): ExTRI2; PMID 21381034
- TACSTD2 (tumor associated calcium signal transducer 2): ExTRI2; PMID 36077674
- NEK2 (NIMA related kinase 2): ExTRI2; PMID 38182898
- CKB (creatine kinase B): ExTRI2; PMID 32694686
- MGMT (O-6-methylguanine-DNA methyltransferase): ExTRI2; PMID 31810002
- ABL2 (ABL proto-oncogene 2, non-receptor tyrosine kinase): ExTRI2; PMID 36104322
- KDM3A (lysine demethylase 3A): ExTRI2; PMID 32092824
- OPA1 (OPA1 mitochondrial dynamin like GTPase): ExTRI2; PMID 32984338, 30476721, 30418242, 32792941
- ALPL (alkaline phosphatase, biomineralization associated): ExTRI2; PMID 37310722
- BCL2L12 (BCL2 like 12): ExTRI2; PMID 34464659
- CXCL12 (C-X-C motif chemokine ligand 12): ExTRI2; PMID 36711590
- IGF2BP3 (insulin like growth factor 2 mRNA binding protein 3): ExTRI2; PMID 30670575
- MPST (mercaptopyruvate sulfurtransferase): ExTRI2; PMID 33456997
- RPTOR (regulatory associated protein of MTOR complex 1): ExTRI2; PMID 38159063
- MIR30A (microRNA 30a): ExTRI2; PMID 34265306
- RACGAP1 (Rac GTPase activating protein 1): ExTRI2; PMID 26933062
- ENG (endoglin): ExTRI2; PMID 25909848
- MOB1A (MOB kinase activator 1A): ExTRI2; PMID 30814111
- PARP1 (poly(ADP-ribose) polymerase 1): ExTRI2; PMID 35656547, 27073322
- GSK3B (glycogen synthase kinase 3 beta): ExTRI2; PMID 28962630
- HOXA1 (homeobox A1): ExTRI2; PMID 25691658, 26484260
- ITGB4 (integrin subunit beta 4): ExTRI2; PMID 31262785
- ZYX (zyxin): ExTRI2; PMID 32330602
- LRP6 (LDL receptor related protein 6): ExTRI2; PMID 31421821
- RUVBL1 (RuvB like AAA ATPase 1): ExTRI2; PMID 36959122
- NUP205 (nucleoporin 205): ExTRI2; PMID 37565816
- NUP62 (nucleoporin 62): ExTRI2; PMID 33486901
- TPR (translocated promoter region, nuclear basket protein): ExTRI2; PMID 30009820
- TESK1 (testis associated actin remodelling kinase 1): ExTRI2; PMID 26668268
- ARHGAP18 (Rho GTPase activating protein 18): ExTRI2; PMID 32013974, 25778702
- TP53BP2 (tumor protein p53 binding protein 2): ExTRI2; PMID 25436413
- IPO7 (importin 7): ExTRI2; PMID 35246520
- CDC42 (cell division cycle 42): ExTRI2; PMID 32483624
- PAX7 (paired box 7): ExTRI2; PMID 28589555
- AGRN (agrin): ExTRI2; PMID 32590172
- SNHG16 (small nucleolar RNA host gene 16): ExTRI2; PMID 36147462
- STAT1 (signal transducer and activator of transcription 1): ExTRI2; PMID 37544916
- USP28 (ubiquitin specific peptidase 28): ExTRI2; PMID 36462492
- TBX18 (T-box transcription factor 18): ExTRI2; PMID 27160901
- EPCAM (epithelial cell adhesion molecule): ExTRI2; PMID 34156701

Regulator: YAP1 (Yes1 associated transcriptional regulator)
